Protein: Ddx46 (DEAD box helicase 46)
Species: Mus musculus
Database: PhosphoSitePlus regulatory sites
Protein type: EC 3.6.4.13; Helicase; Spliceosome
UniProt: Q569Z5

Modified sites with a known effect (1):
- K470 acetylation: KECKKFSkTLGLRVV | domain DEAD | function: molecular association, regulation | protein binding: ALKBH5 (induced) | note: K470R lost its binding to ALKBH5, while other positions did not | PMID 28846086
